6-Oxo-2-hydroxy-7-(4'-chlorophenyl)-3,8,8-trichloroocta-2E,4E,7E-trienoate + H2O <=> 2-(4'-Chlorophenyl)-3,3-dichloropropenoate + 2-Hydroxy-3-chloropenta-2,4-dienoate
KEGG reaction R05363

Equation:
6-Oxo-2-hydroxy-7-(4'-chlorophenyl)-3,8,8-trichloroocta-2E,4E,7E-trienoate + H2O <=> 2-(4'-Chlorophenyl)-3,3-dichloropropenoate + 2-Hydroxy-3-chloropenta-2,4-dienoate

Compounds:
- H2O (C00001, H2O)
- 6-Oxo-2-hydroxy-7-(4'-chlorophenyl)-3,8,8-trichloroocta-2E,4E,7E-trienoate (C06645, C14H8Cl4O4)
- 2-(4'-Chlorophenyl)-3,3-dichloropropenoate (C06646, C9H5Cl3O2)
- 2-Hydroxy-3-chloropenta-2,4-dienoate (C11353, C5H5ClO3)

Substrate-product pairs:
- 6-Oxo-2-hydroxy-7-(4'-chlorophenyl)-3,8,8-trichloroocta-2E,4E,7E-trienoate / 2-Hydroxy-3-chloropenta-2,4-dienoate (RC00753)
- 6-Oxo-2-hydroxy-7-(4'-chlorophenyl)-3,8,8-trichloroocta-2E,4E,7E-trienoate / 2-(4'-Chlorophenyl)-3,3-dichloropropenoate (RC01338)

Pathways:
- Dioxin degradation (map00621)
- Microbial metabolism in diverse environments (map01120)
- Degradation of aromatic compounds (map01220)

Enzymes:
- (EC 3.7.1.-)

Orthologs:
- 2,6-dioxo-6-phenylhexa-3-enoate/TCOA hydrolase (bphD, K22677)

Comment:
- TCOA hydrolase
